SDC2 (Homo sapiens): relations recorded in PhosphoSitePlus

SDC2 has its phosphorylation controlled by SRC [PMID 16997272, 25884760].
SDC2 has its state changed by SRC [PMID 15564375, 16893902, 16997272, 25884760].